# protein O-mannose beta-1,4-N-acetylglucosaminyltransferase
KEGG ortholog K18207
Symbol: POMGNT2, GTDC2
EC: 2.4.1.312

## Reactions catalysed
UDP-N-acetyl-alpha-D-glucosamine + 3-O-(alpha-D-Mannosyl)-L-threonyl-[protein] <=> UDP + 3-O-[N-Acetyl-beta-D-glucosaminyl-(1->4)-alpha-D-mannosyl]-L-threonyl-[protein] (R10596)
UDP-N-acetyl-D-glucosamine + G13027 <=> UDP + G13087 (R11407)

## Pathways
Mannose type O-glycan biosynthesis (map00515)
Metabolic pathways (map01100)

## Modules
O-glycan biosynthesis, mannose type (core M3) (M00872)

## Diseases
Muscular dystrophy-dystroglycanopathy type A (H00120)
Limb-girdle muscular dystrophy (H00593)
Muscular dystrophy-dystroglycanopathy type C (H01959)
Muscular dystrophy-dystroglycanopathy (H02307)

## Functional classification
KEGG Orthology (KO) > Brite Hierarchies > Protein families: metabolism > Glycosyltransferases
Enzymes > 2. Transferases > 2.4  Glycosyltransferases > 2.4.1  Hexosyltransferases > 2.4.1.312  protein O-mannose beta-1,4-N-acetylglucosaminyltransferase
Glycosyltransferases > Glycan extension > O-Glycan
Glycosyltransferase reactions [br08203.html] > N-Acetylglucosaminyltransferase reactions

## Genes in model organisms
Homo sapiens (human): POMGNT2
Mus musculus (house mouse): Pomgnt2
Rattus norvegicus (rat): Pomgnt2
Danio rerio (zebrafish): pomgnt2

## Cross-references
CAZy: GT61

## References
Yoshida-Moriguchi T et al. SGK196 is a glycosylation-specific O-mannose kinase required for dystroglycan function. Science 341:896-9 (2013) doi:10.1126/science.1239951
